Reaction: N,N-dimethylglycine (MNXM464) [side 1] = N,N-dimethylglycine (MNXM464) [side 2]
Mass and charge balanced. Transport between compartments.
Compounds:
- N,N-dimethylglycine (MNXM464; chebi:58251), C4H9NO2, charge 0, SMILES C[NH+](C)CC(=O)[O-]

The same reaction in each source database:
- BiGG: N,N-Dimethylglycine [periplasm] = N,N-Dimethylglycine [extracellular]
- BiGG: N,N-Dimethylglycine [cytosol] = N,N-Dimethylglycine [extracellular]
- BiGG: N,N-Dimethylglycine [mitochondrion] = N,N-Dimethylglycine [cytosol]
- BiGG: N,N-Dimethylglycine [model boundary] = N,N-Dimethylglycine [extracellular]
- Rhea: N,N-dimethylglycine(in) = N,N-dimethylglycine(out)
- VMH: N,N-dimethylglycine [extracellular] => N,N-dimethylglycine [cytosol]
- VMH: N,N-dimethylglycine [cytosol] => N,N-dimethylglycine [mitochondrion]

Names: Dimethylglycine transport via diffusion extracellular to periplasm; Transport of Dimethylglycine; Dimethylglycine transport via diffusion (cytosol to mitochondria); Exchange of N,N-Dimethylglycine

Source identifiers: BiGG DMGLYtex, BiGG DMGLYtr, BiGG DMGtm, BiGG EX_dmgly_e, Rhea 76271, VMH DMGLYtr, VMH DMGtm
MetaNetX MNXR97519
